Sh2d2a (MGI:MGI:1351596)
GO-CAM causal activity model. Organism: Mus musculus.

Annotated activities:
- Sh2d2a acts causally upstream of or within cell population proliferation (acts on population of T cell) [PMID 10587356]
- Sh2d2a has protein-macromolecule adaptor activity [PMID 10587356]